A drug

[Properties]
- Formula: C19H12O6
- Exact mass: 336.0634
- Mol weight: 336.29

[Efficacy]
- Anticoagulant, Vitamin K antagonist

[Targets]
- VKORC1

[Pathways of the targets]
- Ubiquinone and other terpenoid-quinone biosynthesis (hsa00130)

[Class]
- Blood modifier agent
- DG01950  Antithrombotic agent
- DG01708  Coumarin anticoagulant
- DG01759  Dicumarol type coumarin derivative

Name of this drug: Dicumarol (USAN)
KEGG drug D03798
Also called: Dicoumarol (INN)

[Classification]
- Anatomical Therapeutic Chemical (ATC) classification > B BLOOD AND BLOOD FORMING ORGANS > B01 ANTITHROMBOTIC AGENTS > B01A ANTITHROMBOTIC AGENTS > B01AA Vitamin K antagonists > B01AA01 Dicoumarol
- Drug groups > Blood modifier agent > DG01950  Antithrombotic agent > DG01708  Coumarin anticoagulant > DG01759  Dicumarol type coumarin derivative
- Target-based classification of drugs > Enzymes > Oxidoreductases (EC1) > Vitamin-K-epoxide reductase > VKORC1

[Comment]
- Coumarin derivative
- Same as: C00796
- ATC code: B01AA01

[Cross-references]
- CAS: 66-76-2
- PubChem: 17397886
- LigandBox: D03798
- NIKKAJI: J4.845C
